Curated chemical-gene interactions, Comparative Toxicogenomics Database
Organism: Electrophorus electricus

The compound analog results in decreased activity of protein:
- ACHE (PMID 29457667)

Compound: Methylamines (MeSH D008744)
